A compound

Properties
- Formula: C15H24
- Exact mass: 204.1878
- Mol weight: 204.35

Classification
- Phytochemical compounds > Terpenoids > Sesquiterpenoids (C15) > Others

The compound described above: alpha-Ylangene
KEGG compound C09749

Cross-references
- CAS: 14912-44-8
- PubChem: 11937
- ChEBI: 10341
- KNApSAcK: C00003203
- NIKKAJI: J414.374D
